# Thiosulfate
KEGG compound C00320
Also called: Hyposulfite

[Properties]
- Formula: HS2O3
- Exact mass: 112.9367
- Mol weight: 113.14

[Reactions]
- 2 Thiosulfate + 2 Ferricytochrome c <=> Tetrathionate + 2 Ferrocytochrome c (R00029, EC 1.8.2.2)
- Sulfite + Sulfur <=> Thiosulfate (R00864)
- Thiosulfate + 2 Glutathione + H+ <=> Sulfite + Glutathione disulfide + Hydrogen sulfide (R01875, EC 2.8.1.3)
- Trithionate + H2O <=> Thiosulfate + Sulfate (R01930, EC 3.12.1.1)
- Thiosulfate + Cyanide ion <=> Sulfite + Thiocyanate (R01931, EC 2.8.1.1)
- O-Acetyl-L-homoserine + Thiosulfate + Thioredoxin + H+ <=> L-Homocysteine + Sulfite + Thioredoxin disulfide + Acetate (R02026)
- O-Acetyl-L-serine + Thiosulfate <=> S-Sulfo-L-cysteine + Acetate (R03132, EC 2.5.1.144, 2.5.1.47)
- O-Acetyl-L-serine + Thiosulfate + Thioredoxin + H+ <=> L-Cysteine + Sulfite + Thioredoxin disulfide + Acetate (R04859, EC 2.5.1.47, 2.5.1.49)
- Thiosulfate + Dithioerythritol + H+ <=> Sulfite + Hydrogen sulfide + 4,5-cis-Dihydroxy-1,2-dithiacyclohexane (R05072, EC 2.8.1.5)
- 2 Thiosulfate + Decylubiquinone <=> Tetrathionate + Decylubiquinol (R07177, EC 1.8.5.2)
- Thiosulfate + Menaquinol <=> Sulfite + Hydrogen sulfide + Menaquinone (R10149, EC 1.8.5.5)
- Tetrathionate + 2 e- <=> 2 Thiosulfate (R10150)
- Thiosulfate + 5 H2O + 8 Ferricytochrome c <=> 2 Sulfate + 8 Ferrocytochrome c + 10 H+ (R10151)
- Sulfite + Hydrogen sulfide + Quinone <=> Thiosulfate + Hydroquinone (R11488, EC 1.8.5.5)
- Sulfite + Hydrogen sulfide + 2 Ferricytochrome c3 <=> Thiosulfate + 2 Ferrocytochrome c3 (R11606, EC 1.8.2.5)
- O-Phospho-L-serine + Thiosulfate <=> S-Sulfo-L-cysteine + Orthophosphate (R12092, EC 2.8.5.1)
- [SoxY protein]-L-cysteine + Thiosulfate + 2 Ferricytochrome c <=> [SoxY protein]-S-sulfosulfanyl-L-cysteine + 2 Ferrocytochrome c + 2 H+ (R12163, EC 2.8.5.2)
- [SoxY protein]-S-sulfanyl-L-cysteine + Thiosulfate + 2 Ferricytochrome c <=> [SoxY protein]-S-(2-sulfodisulfanyl)-L-cysteine + 2 Ferrocytochrome c + 2 H+ (R12164, EC 2.8.5.2)
- Tetrathionate + H2O <=> Thiosulfate + Sulfur + Sulfate + H+ (R13400, EC 3.12.1.-)

[Pathways]
- Sulfur metabolism (map00920)
- Metabolic pathways (map01100)
- Microbial metabolism in diverse environments (map01120)
- Sulfur cycle (map01320)
- ABC transporters (map02010)

[Modules]
- Sulfur oxidation, SOX system, thiosulfate => sulfate (M00595)
- Sulfur oxidation, tetrathionate intermediate (S4I) pathway, thiosulfate => sulfur + sulfate + thiosulfate (M00984)

[Cross-references]
- PubChem: 3614
- ChEBI: 33539 33541
- J-GLOBAL: J203.854D
